Resistance-Nodulation-Cell Division (RND) Superfamily (Transporter Classification Database)

9 families are listed under TC# 2.A.6. (see Tseng, T.T., K.S. Gratwick, J. Kollman, D. Park, D.H. Nies, A. Goffeau, and M.H. Saier, Jr. (1999). The RND permease superfamily: an ancient, ubiquitous and diverse family that includes human disease and development proteins. J. Mol. Microbiol. Biotechnol. 1: 107-125.
Yen, M.R., J.S. Chen, J.L. Marquez, E.I. Sun, and M.H. Saier. (2010). Multidrug resistance: phylogenetic characterization of superfamilies of secondary carriers that include drug exporters. Methods Mol Biol 637: 47-64.
2.A.6 -
The Resistance-Nodulation-Cell Division (RND) Superfamily